RHEA:73655: nicotine dehydrogenase

Enzyme classification: EC 1.4.2.2, nicotine dehydrogenase
Equation: (S)-nicotine + 2 Fe(III)-[cytochrome c] = N-methylmyosmine + 2 Fe(II)-[cytochrome c] + 2 H(+)
Left side:
- (S)-nicotine [(S)-nicotinium(1+)]: CHEBI:59806; formula C10H15N2, charge 1; SMILES C[NH+]1CCC[C@H]1c1cccnc1
- 2 x Fe(III)-[cytochrome c]: GENERIC:14399; reactive part Fe(3+) (CHEBI:29034)
Right side:
- N-methylmyosmine: CHEBI:193521; formula C10H13N2, charge 1; SMILES C[NH+]1CCC=C1c1cccnc1
- 2 x Fe(II)-[cytochrome c]: GENERIC:10350; reactive part Fe(2+) (CHEBI:29033)
- 2 x H(+) [hydron]: CHEBI:15378; formula H, charge 1; SMILES [H+]
Reaction SMILES (left to right): [H][C@@]1(C2=CC=CN=C2)CCC[NH+]1C.[Fe+3].[Fe+3]>>C[NH+]1CCC=C1C1=CC=CN=C1.[Fe+2].[Fe+2].[H+].[H+]
Status: approved, chemically balanced.
Cross-references: MetaCyc RXN-13076; KEGG R11175

Enzymes curated in Swiss-Prot (1 proteins, 1 organisms):
- Pseudomonas putida (strain DSM 28022 / S16): nicA2, Nicotine dehydrogenase (F8G0P2; physiological direction left-to-right; experimental; PMID:33432238)

Literature: PMID:24204321, PMID:33432238
